aminopeptidase
KEGG ortholog K01269
Symbol: yhfE
EC: 3.4.11.-

[Functional classification]
* KEGG Orthology (KO) > Brite Hierarchies > Protein families: metabolism > Peptidases and inhibitors
* Peptidases and inhibitors > Metallo peptidases > Family M42: glutamyl aminopeptidase family

[Genes in model organisms]
* Bacillus subtilis subsp. subtilis 168: yhfE

[Cross-references]
* COG: COG1363

[References]
* Kishor N and Guptasarma P. Direct N-terminal sequencing of polypeptides using a thermostable bacterial aminopeptidase and MALDI-TOF mass spectrometry. Anal Biochem 488:6-8 (2015) doi:10.1016/j.ab.2015.07.006
